Demethoxycurcumin
KEGG compound C17742

## Properties
* Formula: C20H18O5
* Exact mass: 338.1154
* Mol weight: 338.35

## Reactions
* p-Coumaroyl-diketide-CoA + Feruloyl-CoA + H2O <=> Demethoxycurcumin + 2 CoA + CO2 (R08808, EC 2.3.1.217)
* Feruloyl-diketide-CoA + p-Coumaroyl-CoA + H2O <=> Demethoxycurcumin + 2 CoA + CO2 (R08809, EC 2.3.1.219)
* Bisdemethoxycurcumin <=> Demethoxycurcumin (R08811)
* Demethoxycurcumin <=> Curcumin (R08812)

## Pathways
* Stilbenoid, diarylheptanoid and gingerol biosynthesis (map00945)
* Biosynthesis of secondary metabolites (map01110)

## Classification
* Lipids > PK  Polyketides > PK15 Phenolic lipids > PK1502 Alkyl catechols and derivatives

## Cross-references
* CAS: 22608-11-3
* PubChem: 96024069
* ChEBI: 65737
* KNApSAcK: C00037023
* NIKKAJI: J1.939.853F J468.369B J877.764K J949.191K
